Numb (MGI:MGI:107423)
Organism: Mus musculus
Type: Gene Ontology causal activity model

Annotated activities:
- Numb has alpha-catenin binding; input Ctnna1 [physical interaction: PMID 17589506]
- Numb has beta-catenin binding; input Ctnnb1 [physical interaction: PMID 17589506]
- Numb has cadherin binding; input Cdh1 [physical interaction: PMID 17589506]
- Numb has cadherin binding; input Cdh2 [physical interaction: PMID 17589506]
- Numb acts causally upstream of or within lung epithelial cell differentiation [mutant phenotype: PMID 21385765]
- Numb acts causally upstream of or within nervous system development [mutant phenotype: PMID 10841580]
- Numb acts causally upstream of or within adherens junction organization [genetic interaction: PMID 17589506]
- Numb acts causally upstream of or within neuroblast proliferation (occurs in nervous system; acts on population of neuroblast (sensu Vertebrata)) [genetic interaction: PMID 12410312]
- Numb acts causally upstream of or within positive regulation of polarized epithelial cell differentiation [mutant phenotype: PMID 21385765]
- Numb acts causally upstream of or within axonogenesis (occurs in sensory neuron) [direct assay: PMID 15598981]
- Numb acts causally upstream of or within forebrain development [mutant phenotype: PMID 14687546]
- Numb acts causally upstream of or within negative regulation of Notch signaling pathway [mutant phenotype: PMID 21385765]
- Numb has phospholipid binding [direct assay: PMID 10551880]
- Numb has protein binding; input Lnx1 [physical interaction: PMID 10551880]
- Numb has protein binding; input Lnx2 [physical interaction: PMID 11922143]
Other statements:
- Numb (located in apical part of cell (part of columnar/cuboidal epithelial cell; part of right lung epithelium)) [direct assay: PMID 21385765]
- Numb (located in apical part of cell (part of epithelial cell of lung; part of left lung epithelium)) [direct assay: PMID 21385765]
- Numb (located in apical part of cell (part of epithelial cell of lung; part of right lung epithelium)) [direct assay: PMID 21385765]
- Numb (located in apical part of cell (part of left lung epithelium; part of columnar/cuboidal epithelial cell)) [direct assay: PMID 21385765]
- Numb (located in apical part of cell) [direct assay: PMID 12361975]
- Numb (located in basolateral plasma membrane) [direct assay: PMID 17589506]
- Numb (located in clathrin-coated pit) [direct assay: PMID 26437238]
- Numb (located in cytoplasm) [direct assay: PMID 10551880]
- Numb (located in early endosome) [direct assay: PMID 11782429]
- Numb (located in not apical plasma membrane) [direct assay: PMID 17589506]
- Numb (located in nucleus) [direct assay: PMID 10551880]
- Numb (located in plasma membrane) [direct assay: PMID 10551880]